Caption: A schematic presentation of the flavonoid biosynthetic pathway showing the enzymatic steps leading to the major classes of end products. Enzymes are indicated with standard abbreviations.
Paper: Flavonoids with Gastroprotective Activity. Kelly Samara de Lira Mota, et al. Molecules. 2009 Mar;14(3):979-1012. PMC6253827, S1
Pathway figure: A schematic presentation of the flavonoid biosynthetic pathway showing the enzymatic steps leading to the major classes of end products
